Engineering of Shikimate Pathway and Terminal Branch for Efficient Production of L-Tryptophan in Escherichia coli
Engineering of Shikimate Pathway and Terminal Branch for Efficient Production of L-Tryptophan in Escherichia coli. Shuai Liu, et al. Int J Mol Sci. 2023 Jul;24(14):11866. PMC10380740, F1

The metabolic engineering strategies employed in this study to enhance L-trp biosynthesis in E. coli. Overexpressed genes are indicated by blue arrows, blocked pathways are marked with orange crosses on black arrows, and dotted lines indicate that multi-step reactions are involved. *—acting as the donor of an amin group. Abbreviations: G6P—glucose-6-phosphate; Ru5P—ribulose-5-phosphate; R5P—ribose-5-phosphate; PRPP—phosphoribosyl-pyrophosphate; PEP—phosphoenolpyruvate; F6P—fructose-6-phosphate; Ser—serine; E4P—erythrose-4-phosphate; CHA—chorismate; DAHP—3-deoxy-D-arabino-heptulosonate-7-phosphate; Pyr—Pyruvate; PRAA—phosphoribosyl anthranilate; DHQ—3-Dehydroquinate; DHS—3-dehydroshikimate; SHIK—shikimate; EP3P—5-enolpyruvylshikimate 3-phosphate; ANTA—anthranilate; I3GP—indole 3-glycerolphosphate; S3P—shikimate-3-phosphate.
